Organism: Escherichia coli (strain UTI89 / UPEC)

Member: Glutarate 2-hydroxylase, gene glaH (UTI89_C3014), UniProt Q1R844, EC 1.14.11.64
  glutarate + 2-oxoglutarate + O2 => (S)-2-hydroxyglutarate + succinate + CO2 [RHEA:13821]
  Cofactors: Fe(2+)
  Function: Acts as an alpha-ketoglutarate-dependent dioxygenase catalyzing hydroxylation of glutarate (GA) to L-2-hydroxyglutarate (L2HG). Functions in a L-lysine degradation pathway that proceeds via cadaverine, glutarate and L-2-hydroxyglutarate.
  Evidence for the pathway: by sequence model
Member: Gamma-aminobutyraldehyde dehydrogenase, gene patD (UTI89_C1663), UniProt Q1RBX3, EC 1.2.1.19, 1.2.1.-
  4-aminobutanal + NAD(+) + H2O => 4-aminobutanoate + NADH + 2 H(+) [RHEA:19105]
  5-aminopentanal + NAD(+) + H2O => 5-aminopentanoate + NADH + 2 H(+) [RHEA:61632]
  Evidence for the pathway: by sequence model

Pathway: Amino-acid degradation in Escherichia coli (strain UTI89 / UPEC).
